EC 1.14.14.29: 25/26-hydroxycholesterol 7alpha-hydroxylase

Other names: 25-hydroxycholesterol 7alpha-hydroxylase; 25-hydroxycholesterol 7alpha-monooxygenase; 27-hydroxycholesterol 7alpha-hydroxylase; 27-hydroxycholesterol 7-monooxygenase
Class: Oxidoreductases (EC 1.-.-.-) > Acting on paired donors, with incorporation or reduction of molecular oxygen. The oxygen incorporated need not be derived from O2 (EC 1.14.-.-) > With reduced flavin or flavoprotein as one donor, and incorporation of one atom of oxygen (EC 1.14.14.-)
Reaction catalysed:
- 25-hydroxycholesterol + reduced [NADPH--hemoprotein reductase] + O2 = 7alpha,25-dihydroxycholesterol + oxidized [NADPH--hemoprotein reductase] + H2O + H(+)
- (25R)-cholest-5-ene-3beta,26-diol + reduced [NADPH--hemoprotein reductase] + O2 = (25R)-cholest-5-en-3beta,7alpha,26-triol + oxidized [NADPH--hemoprotein reductase] + H2O + H(+)
Rhea reactions: (25R)-cholest-5-ene-3beta,26-diol + reduced [NADPH--hemoprotein reductase] + O2 = (25R)-cholest-5-en-3beta,7alpha,26-triol + oxidized [NADPH--hemoprotein reductase] + H2O + H(+) (RHEA:19041); 25-hydroxycholesterol + reduced [NADPH--hemoprotein reductase] + O2 = 7alpha,25-dihydroxycholesterol + oxidized [NADPH--hemoprotein reductase] + H2O + H(+) (RHEA:24308)
Comments:
- Unlike EC 1.14.14.26, which is specific for its oxysterol substrate, this enzyme can also metabolize the oxysterols 24,25-epoxycholesterol, 22-hydroxycholesterol and 24-hydroxycholesterol, but to a lesser extent.
- The direct electron donor to the enzyme is EC 1.6.2.4.
- Formerly EC 1.14.13.60 and EC 1.14.13.100.
Cofactors recorded on its proteins: heme (3)
Pathways recorded on its proteins:
- Lipid metabolism; bile acid biosynthesis (3)
- Steroid hormone biosynthesis (2)

Swiss-Prot proteins (3 in 3 organisms):
- Homo sapiens (Human): CYP7B1 (O75881)
- Mus musculus (Mouse): Cyp7b1 (Q60991)
- Rattus norvegicus (Rat): Cyp7b1 (Q63688)
